Organism: Mus musculus
Source: TRRUST v2
Content: regulatory links found by sentence-based text mining and checked by hand

Activated targets (1):
- Abhd14a (abhydrolase domain containing 14A): PMID 14667578

Repressed targets (1):
- Atoh1 (atonal bHLH transcription factor 1): PMID 12642498

Transcription factor: Zic1 (zinc finger protein of the cerebellum 1)
